GOLPH3 regulates the spatial distribution of glycosyltransferases within the Golgi cisternae
GOLPH3-mTOR Crosstalk and Glycosylation: A Molecular Driver of Cancer Progression. Anna Frappaolo, et al. Cells. 2025 Mar;14(6). PMC11941073, F1

GOLPH3 regulates the spatial distribution of glycosyltransferases within the Golgi cisternae. (a) Schematic diagram depicting the role of GOLPH3 in GSL synthesis. GOLPH3 localizes at the trans-Golgi through its interaction with locally synthesized PI(4)P. GOLPH3 simultaneously interacts with the COPI coat and the cytoplasmic tails of specific glycosyltransferases, thereby mediating retrograde transport of these enzymes into COPI-coated vesicles. Synthesis of complex GSLs requires action of several Golgi glycosyltransferases. LCS is one such enzyme and converts glucosylceramide to lactosylceramide. GOLPH3 acts as a component of the cisternal maturation mechanism and controls the balance between the sub-Golgi localization and the lysosomal degradation rate for LCS and other specific enzymes. GSLs, synthesized at the Golgi, are transported to the plasma membrane where they activate tyrosine kinase receptors (RTKs) and integrins. By enhancing the rate of enzyme retention in the Golgi, GOLPH3 promotes biosynthesis of GSLs, which, in turn, promotes cell growth through PI3K-Akt-mTOR signaling (blue circle, glucose; yellow circle, galactose; red square, sialic acid). (b) Schematic diagram depicting the role of GOLPH3 in integrin sialylation. GOLPH3 accumulation at the trans-Golgi requires binding to PI(4)P, that is generated by phosphatidylinositol 4-kinase-IIα [PI(4)KIIα]-mediated phosphorylation of phosphatidylinositol (PI). PI(4)P-GOLPH3 forms a complex with α2,6-sialyltransferase-I (ST6GAL1) which is essential for sialylation of integrins. Proper sialylation of integrins activates the PI3K-Akt-mTOR signaling pathway. The integrin β1 downstream effector FAK stabilizes [PI(4)KIIα], ensuring PI(4)P accumulation at the trans-Golgi. In addition, by mediating ST6GAL1 incorporation into COPI-coated vesicles, GOLPH3 controls the correct distribution of sialyltransferases within the Golgi cisternae (red square, sialic acid; blue square, N-acetylglucosamine; green circle, mannose; yellow circle, galactose)

Automatic matches of the figure's words to Homo sapiens gene names (unchecked): GOLPH3, MTOR, ST6GAL1
